Organism: Homo sapiens
Source: CollecTRI2
Regulator class: other regulator or complex
Content: signed links from curated resources and from text mining of abstracts (ExTRI2); counts in brackets are statements of an increase or a decrease

Activated targets (7):
- CDH13 (cadherin 13): SIGNOR (2 up, 0 down); PMID 24463367
- DAB1 (DAB adaptor protein 1): SIGNOR (2 up, 0 down); PMID 24463367
- EPHA7 (EPH receptor A7): SIGNOR (2 up, 0 down); PMID 24463367
- PBX3 (PBX homeobox 3): SIGNOR (2 up, 0 down); PMID 24463367
- RELN (reelin): SIGNOR (2 up, 0 down); PMID 24463367
- RUNX1 (RUNX family transcription factor 1): TRRUST; PMID 24327541
- SST (somatostatin): SIGNOR (2 up, 0 down); PMID 24463367

Regulator: TOP2B (DNA topoisomerase II beta)
